Organism: Mus musculus
Source: CORUM
Cell line: whole brain lysate
Purification: coimmunoprecipitation; cross-linking studies
Reference: PMID 15102837

Subunits (2):
- Dag1 (dystroglycan 1): Dystroglycan
- Kcnj10 (potassium inwardly-rectifying channel, subfamily J, member 10): ATP-sensitive inward rectifier potassium channel 10

Complex: Kir4.1-beta-dystroglycan complex
The dystroglycan subunit has been described as beta-dystroglycan.
Functions: cation transmembrane transporter activity; cation transport; ion channel activity; plasma membrane
